SMARCA5: innate immunity interactions
Curated in InnateDB. Organism: Homo sapiens.

EED interacts with SMARCA5 (physical association). anti bait coimmunoprecipitation, epithelial cell, prostate gland, PMID 24457600; affinity chromatography technology, PMID 24457600
MECOM interacts with SMARCA5 (physical association). anti bait coimmunoprecipitation, epithelial cell, ovary adenocarcinoma cell line, PMID 23858473
RNF2 interacts with SMARCA5 (physical association). anti bait coimmunoprecipitation, epithelial cell, prostate gland, PMID 24457600; affinity chromatography technology, PMID 24457600
SMARCA5 interacts with CDK2 (physical association). coimmunoprecipitation, embryonic stem cell line, PMID 21319273; affinity chromatography technology, PMID 21319273
SUZ12 interacts with SMARCA5 (physical association). anti bait coimmunoprecipitation, epithelial cell, prostate gland, PMID 24457600; affinity chromatography technology, PMID 24457600